polyene macrolide polyketide synthase
KEGG ortholog K16384
Symbol: amphC, nysC

## Pathways
* Type I polyketide structures (map01052)

## Functional classification
* KEGG Orthology (KO) > Brite Hierarchies > Protein families: metabolism > Polyketide biosynthesis proteins
* Polyketide biosynthesis proteins > Polyketide synthase (PKS) > Modular type I PKS > cis-AT PKS > Polyene macrolide PKS

## References
* Caffrey P et al. Amphotericin biosynthesis in Streptomyces nodosus: deductions from analysis of polyketide synthase and late genes. Chem Biol 8:713-23 (2001) PMID:11451671 [amphC]
* Brautaset T et al. Biosynthesis of the polyene antifungal antibiotic nystatin in Streptomyces noursei ATCC 11455: analysis of the gene cluster and deduction of the biosynthetic pathway. Chem Biol 7:395-403 (2000) PMID:10873841 [nysC]
